DTTP biosynthesis in Hydrogenovibrio crunogenus (strain DSM 25203 / XCL-2) (Thiomicrospira crunogena)

Class: Pyrimidine metabolism

Member: Thymidylate synthase, gene thyA (Tcr_0572), UniProt Q31I55, EC 2.1.1.45
  dUMP + (6R)-5,10-methylene-5,6,7,8-tetrahydrofolate = 7,8-dihydrofolate + dTMP [RHEA:12104]
  Location: Cytoplasm
  Evidence for the pathway: by sequence model
